# origin recognition complex subunit 1
KEGG ortholog K02603
Symbol: ORC1

Pathways:
* Cell cycle (map04110)
* Cell cycle - yeast (map04111)
* Meiosis - yeast (map04113)

Diseases:
* Meier-Gorlin syndrome (H01889)

Functional classification:
* KEGG Orthology (KO) > Brite Hierarchies > Protein families: genetic information processing > DNA replication proteins
* KEGG Orthology (KO) > Brite Hierarchies > Protein families: genetic information processing > Chromosome and associated proteins
* DNA replication proteins > Eukaryotic type > DNA Replication Initiation Factors > pre-RC (pre-replication complex)
* Chromosome and associated proteins > Eukaryotic type > Centrosome formation proteins > Centrosome duplication proteins > Other centrosome duplication proteins

Genes in model organisms:
* Homo sapiens (human): ORC1
* Mus musculus (house mouse): Orc1
* Drosophila melanogaster (fruit fly): Orc1
* Caenorhabditis elegans (nematode): orc-1
* Saccharomyces cerevisiae (budding yeast): ORC1
* Arabidopsis thaliana (thale cress): ORC1B, ORC1A
* Rattus norvegicus (rat): Orc1
* Danio rerio (zebrafish): orc1
* Schizosaccharomyces pombe (fission yeast): orc1
* Oryza sativa japonica (Japanese rice): ORC1

References:
* Hemerly AS et al. Orc1 controls centriole and centrosome copy number in human cells. Science 323:789-93 (2009) doi:10.1126/science.1166745
* Asano T et al. Interaction between ORC and Cdt1p of Saccharomyces cerevisiae. FEMS Yeast Res 7:1256-62 (2007) doi:10.1111/j.1567-1364.2007.00299.x
